3 reactions in ModelSEED biochemistry, ordered through shared intermediates.

1. 2 ATP + L-Tryptophan + Anthranilate => 2 ADP + 2 Phosphate + H+ + (R)-benzodiazepine dione
  unnamed reaction, rxn44014
2. DMAPP + (R)-benzodiazepine dione => PPi + aszonalenin
  unnamed reaction, rxn42149
3. Acetyl-CoA + aszonalenin <=> CoA + LL-S490beta
  aszonalenin N-acetyltransferase, rxn48509

Name of this MetaCyc pathway: acetylaszonalenin biosynthesis
Classes: Indole Alkaloid Biosynthesis; Alkaloid Biosynthesis; Nitrogen-Containing Secondary Compound Biosynthesis; Secondary Metabolite Biosynthesis